Candidate Homo sapiens genes, from OCR of the figure and alias matching: PTEN, PDK1, TSC1, TSC2, EIF4B, RHEB
Candidate Mus musculus genes, from OCR of the figure and alias matching: Pten, Pdk1, Tsc1, Tsc2, Eif4b, Rheb, Eif4e

Caption: Activation of group I mGluR receptors results in the activation of mTORC1 signaling, which increases protein synthesis. mTORC1 phosphorylates S6K1 and 4E-BP2.; phosphorylation of 4E-BP2 release eIF4E and results in the association of eIF4E with eIF4G to form of the active eIF4F (eIF4E-eIF4G-eIF4A) complex. eIF4F promotes the binding of mRNAs to ribosomes and recruits Mnk, which phosphorylates eIF4E, and eIF4B, which is phosphorylated by S6K1. The eIF4F complex and the poly(A) tail act synergistically together with MnK-dependent phosphorylation of eIF4E to stimulate cap-dependent translation initiation. Cap-dependent protein synthesis translates some mRNAs that encode for synaptic proteins located in the PSD. It is possible that mutation in genes encoding for proteins involved in the regulation of the mTORC1 pathway results in aberrant synthesis synaptic proteins such as neuroligins, SHANK, SAPAP, etc. The altered synthesis of these proteins would generate changes in molecular, structural, and synaptic plasticity, ultimately leading to ASD pathophysiology. The protein products of genes associated with ASD are circled in red.
Paper: Reciprocal Signaling Between Translational Control Pathways and Synaptic Proteins in Autism Spectrum Disorders. Emanuela Santini, et al. Sci Signal. 2014 Oct 28;7(349):re10-re10. PMC6002803, F1
Pathway figure: Reciprocal Signaling Between Translational Control Pathways and Synaptic Proteins in Autism Spectrum Disorders
